Sodium/potassium-transporting ATPase subunit gamma (gene FXYD2, UniProt P54710, HMDBP07463, locus 11q23); also called FXYD domain-containing ion transport regulator 2, Na(+)/K(+) ATPase subunit gamma, Sodium pump gamma chain

Organism: Homo sapiens
Location: Membrane; Single-pass type III membrane protein (Potential)
General function: Involved in ion channel activity
Specific function: May be involved in forming the receptor site for cardiac glycoside binding or may modulate the transport function of the sodium ATPase
Domains: ATP1G1_PLM_MAT8 (PF02038)

Pathways
3-Methylthiofentanyl Action Pathway (SMP00679); Acebutolol Action Pathway (SMP00296); Alfentanil Action Pathway (SMP00413); Alprenolol Action Pathway (SMP00297); Alvimopan Action Pathway (SMP00685); Amiloride Action Pathway (SMP00133); Amiodarone Action Pathway (SMP00665); Amlodipine Action Pathway (SMP00376); Anileridine Action Pathway (SMP00674); Arbutamine Action Pathway (SMP00664); Atenolol Action Pathway (SMP00298); Bendroflumethiazide Action Pathway (SMP00090); Benzocaine Action Pathway (SMP00392); Betaxolol Action Pathway (SMP00299); Bevantolol Action Pathway (SMP00668); Bisoprolol Action Pathway (SMP00300); Blue diaper syndrome (SMP00583); Bopindolol Action Pathway (SMP00657); Bumetanide Action Pathway (SMP00088); Bupivacaine Action Pathway (SMP00393); Bupranolol Action Pathway (SMP00670); Buprenorphine Action Pathway (SMP00684); Carfentanil Action Pathway (SMP00414); Carteolol Action Pathway (SMP00658); Carvedilol Action Pathway (SMP00367); Chloroprocaine Action Pathway (SMP00394); Chlorothiazide Action Pathway (SMP00078); Chlorthalidone Action Pathway (SMP00122); Citalopram Action Pathway (SMP00424); Cocaine Action Pathway (SMP00395); Codeine Action Pathway (SMP00405); Cyclothiazide Action Pathway (SMP00103); Cystinuria (SMP00723); Desipramine Action Pathway (SMP00423); Dezocine Action Pathway (SMP00676); Dibucaine Action Pathway (SMP00396); Dihydromorphine Action Pathway (SMP00689); Diltiazem Action Pathway (SMP00359); Dimethylthiambutene Action Pathway (SMP00680); Diphenoxylate Action Pathway (SMP00675); Disopyramide Action Pathway (SMP00325); Dobutamine Action Pathway (SMP00662); Epinephrine Action Pathway (SMP00661); Eplerenone Action Pathway (SMP00135); Escitalopram Action Pathway (SMP00425); Esmolol Action Pathway (SMP00301); Ethacrynic Acid Action Pathway (SMP00097); Ethylmorphine Action Pathway (SMP00681); Felodipine Action Pathway (SMP00377); Fentanyl Action Pathway (SMP00415); Flecainide Action Pathway (SMP00331); Fluoxetine Action Pathway (SMP00426); Fosphenytoin (Antiarrhythmic) Action Pathway (SMP00326); Furosemide Action Pathway (SMP00115); Glucose Transporter Defect (SGLT2) (SMP00184); Hartnup Disorder (SMP00189); Heroin Action Pathway (SMP00407); Hydrochlorothiazide Action Pathway (SMP00100); Hydrocodone Action Pathway (SMP00411); Hydroflumethiazide Action Pathway (SMP00108); Hydromorphone Action Pathway (SMP00410); Ibutilide Action Pathway (SMP00332); Iminoglycinuria (SMP00193); Imipramine Action Pathway (SMP00422); Indapamide Action Pathway (SMP00110); Isoprenaline Action Pathway (SMP00663); Isradipine Action Pathway (SMP00378); Ketobemidone  Action Pathway (SMP00690); Kidney Function (SMP00483); Labetalol Action Pathway (SMP00368); Lactose Degradation (SMP00457); Lactose Intolerance (SMP00458); Levallorphan Action Pathway (SMP00683); Levobunolol Action Pathway (SMP00666); Levobupivacaine Action Pathway (SMP00397); Levomethadyl Acetate Action Action Pathway (SMP00677); Levorphanol Action Pathway (SMP00673); Lidocaine (Antiarrhythmic) Action Pathway (SMP00328); Lidocaine (Local Anaesthetic) Action Pathway (SMP00398); Lysinuric Protein Intolerance (SMP00197); Lysinuric protein intolerance (LPI) (SMP00585); Mepivacaine Action Pathway (SMP00399); Methadone Action Pathway (SMP00408); Methadyl Acetate Action Pathway (SMP00678); Methyclothiazide Action Pathway (SMP00081); Metipranolol Action Pathway (SMP00667); Metolazone Action Pathway (SMP00105); Metoprolol Action Pathway (SMP00302); Mexiletine Action Pathway (SMP00329); Morphine Action Pathway (SMP00406); Muscle/Heart Contraction (SMP00588); Nadolol Action Pathway (SMP00303); Nalbuphine Action Pathway (SMP00691); Naloxone Action Pathway (SMP00688); Naltrexone Action Pathway (SMP00687); Nebivolol Action Pathway (SMP00366); Nicotine Action Pathway (SMP00431); Nifedipine Action Pathway (SMP00379); Nimodipine Action Pathway (SMP00380); Nisoldipine Action Pathway (SMP00381); Nitrendipine Action Pathway (SMP00382); Oxprenolol Action Pathway (SMP00304); Oxybuprocaine Action Pathway (SMP00400); Oxycodone Action Pathway (SMP00409); Oxymorphone Action Pathway (SMP00412); Penbutolol Action Pathway (SMP00305); Pentazocine Action Pathway (SMP00686); Phenytoin (Antiarrhythmic) Action Pathway (SMP00327); Pindolol Action Pathway (SMP00306); Polythiazide Action Pathway (SMP00080); Practolol Action Pathway (SMP00669); Prilocaine Action Pathway (SMP00401); Procainamide (Antiarrhythmic) Action Pathway (SMP00324); Procaine Action Pathway (SMP00402); Proparacaine Action Pathway (SMP00403); Propoxyphene Action Pathway (SMP00672); Propranolol Action Pathway (SMP00307); Quinethazone Action Pathway (SMP00091); Quinidine Action Pathway (SMP00323); Remifentanil Action Pathway (SMP00416); Ropivacaine Action Pathway (SMP00404); Sotalol Action Pathway (SMP00660); Spironolactone Action Pathway (SMP00134); Sufentanil Action Pathway (SMP00417); Timolol Action Pathway (SMP00659); Tocainide Action Pathway (SMP00330); Torsemide Action Pathway (SMP00118); Tramadol Action Action Pathway (SMP00671); Trehalose Degradation (SMP00467); Triamterene Action Pathway (SMP00132); Trichlormethiazide Action Pathway (SMP00121); Verapamil Action Pathway (SMP00375)

Associated metabolites
Calcium; Magnesium; Sodium; Cyclothiazide (PMID 17139284, 17016423)

Gene Ontology
Component: cell part; membrane
Function: transmembrane transporter activity; substrate-specific transmembrane transporter activity; ion transmembrane transporter activity; ion channel activity; transporter activity
Process: establishment of localization; transport; ion transport

References
PMID 15489334, PMID 9048881, PMID 11112438, PMID 11062458